4-methoxytranylcypromine
Homo sapiens, Comparative Toxicogenomics Database, MeSH C068589

Effects on cell and tissue processes:
- 4-methoxytranylcypromine results in decreased histone H3-K9 demethylation, in Melanocytes, Tumor Cells, Cultured (PMID 29438700)
- 4-methoxytranylcypromine results in increased negative regulation of cell population proliferation, in Melanocytes, Cell Line, Tumor (PMID 29438700)
- 4-methoxytranylcypromine results in increased positive regulation of cellular senescence, in Melanocytes, Cell Line, Tumor (PMID 29438700)
- 4-methoxytranylcypromine results in increased positive regulation of cellular senescence, in Melanocytes, Cell Line, Tumor, Heterografts (PMID 29438700)
- 4-methoxytranylcypromine results in increased positive regulation of cellular senescence, in Melanocytes, Tumor Cells, Cultured (PMID 29438700)
